Pathway figure: Mechanism of the lncRNA-mediated regulation of Hippo pathway in cancer
Paper: Advances in Understanding the LncRNA-Mediated Regulation of the Hippo Pathway in Cancer. Mengwei Wang, et al. Onco Targets Ther. 2021;14:2397-2415. PMC8039192, F3
Possible Homo sapiens genes, matched automatically to the figure's text: SAV1, MST1, LATS1, LATS2, AMOT, UCA1, FRMD6, B4GALT1-AS1, FRMD6-AS2, LINC01048, MIR100HG, EZH2

Caption: The mechanism of the lncRNA-mediated regulation of Hippo pathway in cancer. (A) LncRNAs regulate the Hippo pathway through chromatin remodeling, such as FRMD6-AS2. (B) LncRNAs regulate the Hippo pathway through recruiting methyltransferase or EZH2, such as TNRC6C-AS1 and MIR100HG. (C) LncRNA promoting Hippo gene transcription through recruiting transcription factor, such as LINC01048. (D) LncRNAs act as ceRNAs to sponge specific miRNAs, such as GAS5. (E) LncRNAs interact with Hippo pathway components or upstream regulatory proteins to regulate their function, such as UCA1. (F) LncRNAs bind to proteins to control their subcellular localization, such as B4GALT1-AS1.
